Metabonomic analysis of potential biomarkers and drug targets involved in diabetic nephropathy mice
Metabonomic analysis of potential biomarkers and drug targets involved in diabetic nephropathy mice. Tingting Wei, et al. Sci Rep. 2015;5:11998. PMC4493693, F8

The metabolite changes detected by 1H NMR urine and kidney analysis and the pathway referenced to the KEGG database show the interrelationship of the identified metabolic pathways involved in the db/db mice. Metabolites in red and green represent increase and decrease in levels, respectively, compared with wildtype mice. Stars represent the potential targets of drugs for diabetic nephropathy.
